Reaction: ADP-beta-D-ribose (MNXM1104545) [side 1] = ADP-beta-D-ribose (MNXM1104545) [side 2]
Mass and charge balanced. Transport between compartments.
Compounds:
- ADP-beta-D-ribose (MNXM1104545; chebi:191409), C15H23N5O14P2, charge 0, SMILES NC1=C2N=CN([C@@H]3O[C@H](COP(=O)(O)OP(=O)(O)OC[C@H]4O[C@@H](O)[C@H](O)[C@@H]4O)[C@@H](O)[C@H]3O)C2=NC=N1

The same reaction in each source database:
- BiGG: ADPribose C15H21N5O14P2 [cytosol] = ADPribose C15H21N5O14P2 [extracellular]
- BiGG: ADPribose C15H21N5O14P2 [model boundary] = ADPribose C15H21N5O14P2 [extracellular]
- ModelSEED: ADPribose [outside] = ADPribose [inside]
- ModelSEED: ADPribose [inside] = ADPribose [outside]
- VMH: ADPribose [extracellular] => ADPribose [cytosol]
- VMH: ADPribose [cytosol] => ADPribose [extracellular]

Names: ADPribose transport; ADPribose exchange; TRANS-RXNBWI-115630.ce.maizeexp.ADENOSINE_DIPHOSPHATE_RIBOSE_ADENOSINE_DIPHOSPHATE_RIBOSE; TRANS-RXNBWI-115630.cg.maizeexp.ADENOSINE_DIPHOSPHATE_RIBOSE_ADENOSINE_DIPHOSPHATE_RIBOSE

Source identifiers: BiGG ADPRIBt, BiGG EX_adprib_e, ModelSEED rxn38757, ModelSEED rxn38762, VMH ADPRIBt, VMH ADPRIBte
MetaNetX MNXR190605
